Relations of Homo sapiens TMEM170B in Comparative Toxicogenomics Database, through Pathway Commons
Gene-to-gene relations here were derived automatically, often by joining two papers through a shared chemical. They need not mean that one gene acts on the other.

TMEM170B has its expression controlled by INS [PMID 28628672]; NOG [PMID 27188386]; TGFB1 [PMID 30165855].
TMEM170B is affected by (-)-demecolcine [PMID 23649840]; 17beta-estradiol [PMID 23019147, 30165855]; 3-isobutyl-1-methyl-7H-xanthine [PMID 28628672]; 4,4'-sulfonyldiphenol [PMID 27685785]; Lactic Acid [PMID 30851411]; N(alpha)-methyl-L-tryptophan [PMID 31054353]; aflatoxin B1 [PMID 27153756]; aflatoxin M1 [PMID 30928695]; all-trans-retinoic acid [PMID 33167477]; aristolochic acid A [PMID 33212167]; azathioprine [PMID 22623647]; benzo[a]pyrene [PMID 21632981, 27901495, 32234424]; bisphenol A [PMID 27685785, 29097150]; cadmium atom [PMID 35301059]; cisplatin [PMID 27594783]; cyclosporin A [PMID 20106945, 25562108]; dexamethasone [PMID 25047013, 28628672]; dorsomorphin [PMID 27188386]; entinostat [PMID 26272509, 27188386]; indometacin [PMID 28628672]; leflunomide [PMID 28988120]; methylisothiazolinone [PMID 31629900]; panobinostat [PMID 26272509, 27188386]; quercetin [PMID 21632981]; sunitinib [PMID 31533062].
TMEM170B is affected by trichostatin A [PMID 24935251, 26272509, 27188386]; valproic acid [PMID 23179753, 24935251, 25979313, 29154799].